MetaCyc pathway: toluene degradation VI (anaerobic)

22 reactions in ModelSEED biochemistry, ordered through shared intermediates.

1. rxn01451 | (S)-3-Hydroxybutanoyl-CoA:NAD+ oxidoreductase | NAD + (S)-3-Hydroxybutyryl-CoA <=> NADH + H+ + Acetoacetyl-CoA | EC 1.1.1.211, 1.1.1.35; dG'0 2.1 +/- 1.7 kcal/mol (openTECR)
2. rxn00178 | Acetyl-CoA:acetyl-CoA C-acetyltransferase | 2 Acetyl-CoA <=> CoA + Acetoacetyl-CoA | EC 2.3.1.9; dG'0 5.7 +/- 0.6 kcal/mol (openTECR)
3. rxn02167 | (S)-3-Hydroxybutanoyl-CoA hydro-lyase | (S)-3-Hydroxybutyryl-CoA <=> H2O + Crotonyl-CoA | EC 4.2.1.-, 4.2.1.17, 4.2.1.55; dG'0 0.8 +/- 0.3 kcal/mol (openTECR)
4. rxn03872 | R05593 | H2O + 6-Oxo-2-hydroxycyclohexane-1-carboxyl-CoA <=> H+ + 3-Hydroxypimelyl-CoA | EC 3.1.2.-, 3.7.1.21
5. rxn03617 | 3-hydroxypimeloyl-CoA:NAD+ oxidoreductase | NAD + 3-Hydroxypimelyl-CoA <=> NADH + H+ + 3-Ketopimelyl-CoA | EC 1.1.1.259; dG'0 6.4 +/- 0.3 kcal/mol (eQuilibrator)
6. rxn03866 | R05586 | CoA + 3-Ketopimelyl-CoA <=> Acetyl-CoA + Glutaryl-CoA | EC 2.3.1.-; dG'0 -7.4 +/- 0.4 kcal/mol (eQuilibrator)
7. rxn19839 | glutaryl-CoA dehydrogenase | Glutaryl-CoA + ETF-Oxidized <=> Glutaconyl-1-CoA + ETF-Reduced | EC 1.3.8.-
8. rxn02169 | Glutaconyl-1-CoA carboxy-lyase | H+ + Glutaconyl-1-CoA => CO2 + Crotonyl-CoA | EC 4.1.1.70, 7.2.4.e
9. rxn03876 | Cyclohexa-1,5-dienecarbonyl-CoA hydro-lyase | H2O + Cyclohexa-1,5-dienecarbonyl-CoA <=> 6-Hydroxycyclohex-1-enecarbonyl-CoA | EC 4.2.1.100; dG'0 -0.0 +/- 0.0 kcal/mol (openTECR)
10. rxn03863 | R05581 | NAD + 6-Hydroxycyclohex-1-enecarbonyl-CoA <=> NADH + H+ + 6-Ketoxycyclohex-1-ene-1-carboxyl-CoA | EC 1.1.1.-, 1.1.1.368; dG'0 4.6 +/- 0.7 kcal/mol (eQuilibrator)
11. rxn03877 | Benzylsuccinate fumarate-lyase | Fumarate + Toluol <=> Benzylsuccinate | EC 4.1.99.11; dG'0 -10.2 +/- 0.5 kcal/mol (eQuilibrator)
12. rxn03868 | R05588 | Succinyl-CoA + Benzylsuccinate <=> Succinate + Benzylsuccinyl-CoA | EC 2.8.3.15; dG'0 -0.2 +/- 0.4 kcal/mol (eQuilibrator)
13. rxn25055 | (R)-benzylsuccinyl-CoA dehydrogenase | 2 H+ + Benzylsuccinyl-CoA + 2 ETF-Oxidized <=> E-Phenylitaconyl-CoA + 2 ETF-Reduced | EC 1.3.8.3
14. rxn03878 | R05599 | H2O + E-Phenylitaconyl-CoA <=> (Hydroxymethylphenyl)succinyl-CoA | EC 4.2.1.-; dG'0 0.2 +/- 0.5 kcal/mol (eQuilibrator)
15. rxn03860 | (3S)-3-Hydroxyacyl-CoA:NAD+ oxidoreductase | NAD + (Hydroxymethylphenyl)succinyl-CoA <=> NADH + H+ + Benzoylsuccinyl-CoA | EC 1.1.1.35; dG'0 6.4 +/- 0.3 kcal/mol (eQuilibrator)
16. rxn03867 | R05587 | CoA + Benzoylsuccinyl-CoA <=> Succinyl-CoA + Benzoyl-CoA | EC 2.3.1.-, 2.3.1.M17; dG'0 -6.7 +/- 0.7 kcal/mol (eQuilibrator)
17. rxn17231 | benzoyl-CoA reductase | 2 ADP + 2 Phosphate + Cyclohexa-1,5-dienecarbonyl-CoA + Oxidized-ferredoxins <=> 2 H2O + 2 ATP + Benzoyl-CoA + Reduced-ferredoxins | EC 1.3.7.8
18. rxn40437 | 6-oxocyclohex-1-ene-1-carbonyl-CoA hydro-lyase (2-hydroxy-6-oxocyclohexane-1-carbonyl-CoA-forming) | 6-Oxo-2-hydroxycyclohexane-1-carboxyl-CoA => H2O + 6-Ketoxycyclohex-1-ene-1-carboxyl-CoA | dG'0 -14.5 +/- 0.7 kcal/mol (eQuilibrator)
19. rxn43023 | unnamed reaction | 2 ADP + 2 Phosphate + Cyclohexa-1,5-dienecarbonyl-CoA + 2 Oxidized-ferredoxins <=> 2 H2O + 2 ATP + Benzoyl-CoA + 2 Reduced-ferredoxins | EC 1.3.7.8
20. rxn43338 | unnamed reaction | CoA => 2 Acetyl-CoA
21. rxn25328 | RXN-905.c | (Hydroxymethylphenyl)succinyl-CoA + Acceptor <=> Benzoylsuccinyl-CoA + Donor-H2
22. rxn46187 | unnamed reaction | Benzylsuccinyl-CoA + ETF-Oxidized <=> E-Phenylitaconyl-CoA + ETF-Reduced | EC 1.3.8.3

Classes: Toluene Degradation; Aromatic Compound Degradation; Degradation/Utilization/Assimilation

Contains: benzoyl-CoA degradation II (anaerobic); glutaryl-CoA degradation; toluene degradation to benzoyl-CoA (anaerobic)